Pathway figure: Possible Link between SARS-CoV-2 Infection and Parkinson’s Disease: The Role of Toll-Like Receptor 4
Paper: Possible Link between SARS-CoV-2 Infection and Parkinson’s Disease: The Role of Toll-Like Receptor 4. Carmela Conte. Int J Mol Sci. 2021 Jul;22(13):7135. PMC8269350, F1
Possible Homo sapiens genes, matched automatically to the figure's text: CD14, TLR4, MYD88, TRAF6
Possible Mus musculus genes, matched automatically to the figure's text: Cd14, Tlr4, Myd88, Traf6, da

Caption: Schematical representation of TLR4 activation in microglia and consequent dopaminergic neuronal damage in the substantia nigra. A number of pro-inflammatory stimuli can promote the activation of the intracellular TLR4 signaling pathway in microglia. Upon infection or injury, DAMPs or PAMPs released in the extracellular milieu via exocytosis from neighboring neurons are sensed by microglial TLR4 for degradation and clearance. If compromised or if prolonged, this process can lead to further inflammatory signaling in which the engagement of myeloid differentiating primary response gene 88 (MyD88) or TIR-domain containing adapter inducing interferon β (TRIF) provokes the activation of downstream signaling cascades that lead to the proteasomal degradation of kB inhibitors (IkB), release, and nuclear translocation of the NF-kB (nuclear factor kappa-light-chain-enhancer of activated B cells) transcription factor. The transcriptional activation of specific genes induces the release of proinflammatory cytokines, that in turn can cause neuronal damage, pathological modification of α-SYN (monomers, oligomers, and fibrils, truncated and phosphorylated forms), and aggregation in Lewy and neurites bodies—the pathological hallmarks of degenerating neurons in Parkinson’s disease. Endosomal TLRs sense bacterial or viral nucleic acids.
